Pathway figure: Innate immune evasion mechanisms of HSV
Paper: Activation and Evasion of Innate Antiviral Immunity by Herpes Simplex Virus. Jesper Melchjorsen, et al. Viruses. 2009 Dec;1(3):737-759. PMC3185509, F3
Candidate Homo sapiens genes, from OCR of the figure and alias matching: TLR3, TLR2, TLR9, MAVS, IRF3, RNASEL
Candidate Mus musculus genes, from OCR of the figure and alias matching: Tlr3, Tlr2, Ifna, Tlr9, Mavs, Irf3, Rnasel

Caption: Innate immune evasion mechanisms of HSV. Several countermeasures against the host IFN and proinflammatory response have been established by HSV. For instance, the IRF3 pathway is inhibited by ICP0, ICP27, and ICP34.5, through distinct mechanisms. Also, the HSV L gene products ICP34.5 and Us11 inhibit PKR activation, with Us11 exerting its action by direct binding to dsRNA, for which reason Us11 potentially also blocks activation of TLR3 and RLRs. The 2′–5′-OAS/RNAse L system is inhibited by 2′–5′ A analogs. JAK/STAT signalling and the production of IFN-α/β is counteracted by a mechanism involving ICP27.
